Text mining of the figure suggests these Homo sapiens genes: FGF9, MIR421, HULC, MIR1204

Caption: MicroRNAs related to a single MAPK pathway in liver cancer. The MAPK signaling pathway is divided into three parts: ERK signaling pathway, p38 MAPK signaling pathway and JNK signaling pathway. Some microRNAs only affect liver cancer progression by participating in the ERK signaling pathway, while some microRNAs are associated with the p38 MAPK signaling pathway to regulate liver cancer progression. Some microRNAs function via the JNK signaling pathway. Most of these microRNAs regulate the MAPK pathway upstream to affect liver cancer.
Paper: Non-Coding RNA Related to MAPK Signaling Pathway in Liver Cancer. Qiuxia Wang, et al. Int J Mol Sci. 2022 Oct;23(19):11908. PMC9570382, F1
Pathway figure: Non-Coding RNA Related to MAPK Signaling Pathway in Liver Cancer
